[DsrC protein]-dithiol (cpd42179) in ModelSEED biochemistry

Formed in:
- 3 H2O + H2S + 2 Sulfur-Acceptors + [DsrC protein]-disulfide <=> H+ + Sulfite + 2 Donor-H2 + [DsrC protein]-dithiol (rxn52383)
- 3 H2O + 2 Sulfur-Acceptors + [DsrC protein]-S-sulfanyl-L-cysteine/L-cysteine <=> 2 H+ + Sulfite + 2 Donor-H2 + [DsrC protein]-dithiol (rxn52385)